DHX36 (DEAH (Asp-Glu-Ala-His) box polypeptide 36)
Signalling relations curated in SPIKE. Organism: Homo sapiens.

- Interacts with: GSK3B (Y2H) [PMID 17145710, 17353931]; PARVA (Y2H) [PMID 17145710, 17353931]; ILK (Y2H) [PMID 17145710, 17353931]; ATG12 (Y2H) [PMID 17145710, 17353931]; CDK5RAP3 (Y2H) [PMID 17145710, 17353931]; PRKAB1 (Y2H) [PMID 17145710, 17353931]; ACP6 (IP) [PMID 17353931]; PANK2 (IP) [PMID 17353931]